Reaction: 3 Oxophenylpentanoyl CoA (MNXM1091909) + CoA (MNXM727276) = 3 Phenyl propionyl CoA Phe C30 CoA (MNXM1093998) + acetyl-CoA (MNXM1104266)
Not balanced or not checked.
Compounds:
- 3 Oxophenylpentanoyl CoA (MNXM1091909; biggM:3opptcoa)
- CoA (MNXM727276; chebi:57287), C21H32N7O16P3S, charge -4, SMILES CC(C)(COP(=O)([O-])OP(=O)([O-])OC[C@H]1O[C@@H](N2C=NC3=C2N=CN=C3N)[C@H](O)[C@@H]1OP(=O)([O-])[O-])[C@@H](O)C(=O)NCCC(=O)NCCS
- 3 Phenyl propionyl CoA Phe C30 CoA (MNXM1093998; biggM:phppcoa)
- acetyl-CoA (MNXM1104266; chebi:57288), C23H34N7O17P3S, charge -4, SMILES CC(=O)SCCNC(=O)CCNC(=O)[C@H](O)C(C)(C)COP(=O)([O-])OP(=O)([O-])OC[C@H]1O[C@@H](N2C=NC3=C2N=CN=C3N)[C@H](O)[C@@H]1OP(=O)([O-])[O-]

The same reaction in each source database:
- BiGG: Acetyl-CoA + 3 Phenyl propionyl CoA Phe C30 CoA = Coenzyme A + 3 Oxophenylpentanoyl CoA

Names: Acetyl CoA C acyltransferase 3 oxophenylpentaoyl CoA

Source identifiers: BiGG KAT17
MetaNetX MNXR159047
